# hsa-miR-889-3p

Organism: Homo sapiens
Source: miRTarBase
Content: experimentally tested microRNA to target interactions; genes are those of the organism named

Repressed targets with strong evidence (1):
- MYCBP (MYC binding protein): Luciferase reporter assay, Western blotting, qRT-PCR, Immunoprecipitaion (IP), RNA pull down assay (site UUUAGGCCAAAGACUGAUAUUAA); PMID 38570856

Weak evidence from HITS-CLIP, PMID 19536157 (4):
FMNL2, KLHL5, TENT5A, ZPBP

Weak evidence from HITS-CLIP, PMID 22927820 (1):
MKLN1

Weak evidence from HITS-CLIP, PMID 23313552 (7):
- AQP3 (aquaporin 3 (Gill blood group))
- ITGBL1 (integrin subunit beta like 1)
- LMNB1 (lamin B1)
- LSM3 (LSM3 homolog, U6 small nuclear RNA and mRNA degradation associated)
- PARP15 (poly(ADP-ribose) polymerase family member 15)
- TCEA1 (transcription elongation factor A1)
- TM9SF3 (transmembrane 9 superfamily member 3)

Weak evidence from HITS-CLIP, PMID 23706177 (1):
- OLR1 (oxidized low density lipoprotein receptor 1)

Weak evidence from HITS-CLIP, PMID 23824327 (10):
CTSV, LRRC40, EXOSC6, EPG5, CDON, LIMS3, LRP2BP, LIMS4, KCNN3, ANTXR2

Weak evidence from HITS-CLIP, PMID 27418678 (2):
ZNF587, TIMM22

Weak evidence from HITS-CLIP, PMID 28735896 (1):
- FANCF (FA complementation group F)

Weak evidence from PAR-CLIP, HITS-CLIP, PMID 21572407 (1):
MARCHF3

Weak evidence from PAR-CLIP, PMID 20371350 (11):
- BBS10 (Bardet-Biedl syndrome 10)
- AFF1 (ALF transcription elongation factor 1)
- ATP5MC3 (ATP synthase membrane subunit c locus 3)
- SCML2 (Scm polycomb group protein like 2)
- ZNF557 (zinc finger protein 557)
- YDJC (YdjC chitooligosaccharide deacetylase homolog)
- NOLC1 (nucleolar and coiled-body phosphoprotein 1)
- POU2F1 (POU class 2 homeobox 1)
- EXOC8 (exocyst complex component 8)
- CPSF6 (cleavage and polyadenylation specific factor 6)
- GRPEL2 (GrpE like 2, mitochondrial)

Weak evidence from PAR-CLIP, PMID 21572407 (23):
- ZNF678 (zinc finger protein 678)
- FKBP1A (FKBP prolyl isomerase 1A)
- MYLIP (myosin regulatory light chain interacting protein)
- ZNF264 (zinc finger protein 264)
- MARCHF6 (membrane associated ring-CH-type finger 6)
- RGMB (repulsive guidance molecule BMP co-receptor b)
- HSPA4L (heat shock protein family A (Hsp70) member 4 like)
- ZBTB18 (zinc finger and BTB domain containing 18)
- ZNF652 (zinc finger protein 652)
- TRIM8 (tripartite motif containing 8)
- PICALM (phosphatidylinositol binding clathrin assembly protein)
- RTL6 (retrotransposon Gag like 6)
- CIDEC (cell death inducing DFFA like effector c)
- PM20D2 (peptidase M20 domain containing 2)
- LRRC8B (leucine rich repeat containing 8 VRAC subunit B)
- ZNF275 (zinc finger protein 275)
- GNL3 (G protein nucleolar 3)
- HIF1A (hypoxia inducible factor 1 subunit alpha)
- GNB1 (G protein subunit beta 1)
- WBP4 (WW domain binding protein 4)
- FANCM (FA complementation group M)
- MIB1 (MIB E3 ubiquitin protein ligase 1)
- HOXA13 (homeobox A13)

Weak evidence from PAR-CLIP, PMID 22012620 (9):
- TOB1 (transducer of ERBB2, 1)
- SPIN4 (spindlin family member 4)
- DGKH (diacylglycerol kinase eta)
- PYGO1 (pygopus family PHD finger 1)
- ZBED2 (zinc finger BED-type containing 2)
- GHSR (growth hormone secretagogue receptor)
- JMJD1C (jumonji domain containing 1C)
- CNBP (CCHC-type zinc finger nucleic acid binding protein)
- KMT5B (lysine methyltransferase 5B)

Weak evidence from PAR-CLIP, PMID 22100165 (9):
ABCG2 GM2A TYRP1 HMX3 MED21 POLI GDAP2 UBXN2A MAP2K1

Weak evidence from PAR-CLIP, PMID 22291592 (2):
- ARHGEF3 (Rho guanine nucleotide exchange factor 3)
- DOCK9 (dedicator of cytokinesis 9)

Weak evidence from PAR-CLIP, PMID 23446348 (8):
- CNOT2 (CCR4-NOT transcription complex subunit 2)
- DCC (DCC netrin 1 receptor)
- HSP90AA1 (heat shock protein 90 alpha family class A member 1)
- KHSRP (KH-type splicing regulatory protein)
- PLAG1 (PLAG1 zinc finger)
- PPP2CA (protein phosphatase 2 catalytic subunit alpha)
- SLC38A1 (solute carrier family 38 member 1)
- ZNF703 (zinc finger protein 703)

Weak evidence from PAR-CLIP, PMID 23592263 (9):
XIAP, RBM27, RREB1, NFAT5, YTHDC1, USP6NL, XYLB, TRPS1, JMY

Weak evidence from PAR-CLIP, PMID 24398324 (2):
- CASP2 (caspase 2)
- RNFT1 (ring finger protein, transmembrane 1)

Weak evidence from PAR-CLIP, PMID 26701625 (1):
ZC3H12C

Weak evidence from PAR-CLIP, PMID 27292025 (4):
- CBX4 (chromobox 4)
- GEN1 (GEN1 structure-specific endonuclease)
- LOX (lysyl oxidase)
- PURA (purine rich element binding protein A)
